IL24
Organism: Homo sapiens
Protein name: Interleukin-24

Receptors in cell-cell communication lists:
1. IL20RA (Interleukin-20 receptor subunit alpha): listed by Baccin 2019 (via LIANA), CellCall (via LIANA), CellTalkDB, ConnectomeDB2025, Guide to Pharmacology (via LIANA), LRdb, NicheNet v1, NicheNet v2, OmniPath ligrecextra, Qiao 2014, Ramilowski 2015, connectomeDB2020, iTALK; secreted ligand; literature supported; stimulation; cytokine; PMID 12974481, 11706020, 11564763, 12351624, 20061404, 17208301, 23331499
2. IL22RA1 (Interleukin-22 receptor subunit alpha-1): listed by Baccin 2019 (via LIANA), CellCall (via LIANA), CellTalkDB, ConnectomeDB2025, Guide to Pharmacology (via LIANA), LRdb, NicheNet v1, NicheNet v2, OmniPath ligrecextra, Qiao 2014, Ramilowski 2015, connectomeDB2020, iTALK; secreted ligand; literature supported; stimulation; cytokine; PMID 12974481, 11564763, 11706020, 12351624, 17208301, 30111632, 23331499
3. IL20RB (Interleukin-20 receptor subunit beta): listed by CellCall (via LIANA), CellTalkDB, ConnectomeDB2025, Guide to Pharmacology (via LIANA), LRdb, NicheNet v1, NicheNet v2, OmniPath ligrecextra, Qiao 2014, Ramilowski 2015, connectomeDB2020, iTALK; secreted ligand; literature supported; stimulation; cytokine; PMID 12974481, 11564763, 11706020, 12351624, 20061404, 17208301, 30111632, 23331499
4. IL20RA+IL20RB: listed by CellChatDB (via LIANA), CellChatDB v2, CellPhoneDB (via LIANA), CellPhoneDB v5, Cellinker (via LIANA), ICELLNET (via LIANA), ICELLNET v2, LIANA consensus, OmniPath ligrecextra; IL10 signalling; secreted signaling; KEGG: hsa04060; Signaling by Interleukin; ligand-receptor; Cytokine: type 2; PMID 15032600, 11706020, 11564763, 12974481
5. IL10RB (Interleukin-10 receptor subunit beta): listed by CellCall (via LIANA), CellTalkDB, ConnectomeDB2025, LIANA consensus, LRdb, NicheNet v2, OmniPath ligrecextra; PMID 20061404
6. IL20RB+IL22RA1: listed by CellChatDB (via LIANA), CellPhoneDB (via LIANA), Cellinker (via LIANA), ICELLNET (via LIANA), LIANA consensus, OmniPath ligrecextra; PMID 15032600, 11564763, 12974481
7. IL22RA1+IL20RB: listed by CellChatDB v2, CellPhoneDB v5, ICELLNET v2; IL10 signalling; secreted signaling; KEGG: hsa04060; Signaling by Interleukin; ligand-receptor; Cytokine: type 2; PMID 15032600
8. NOTCH2 (Neurogenic locus notch homolog protein 2): listed by CellPhoneDB (via LIANA), LIANA consensus, NicheNet v1; predicted
9. CCR5 (C-C chemokine receptor type 5): listed by NicheNet v1; predicted
10. ESR2 (Estrogen receptor beta): listed by NicheNet v1; predicted
11. HMMR (Hyaluronan mediated motility receptor): listed by NicheNet v1; predicted
12. RARG (Retinoic acid receptor gamma): listed by NicheNet v1; predicted